MNXR132483: glyceraldehyde-3-phosphate dehydrogenase (NADP(+))

Reaction: D-glyceraldehyde 3-phosphate + Nicotinamide 1,N6-ethenoadenine dinucleotide phosphate + H2O = Reduced nicotinamide 1,N6-ethenoadenine dinucleotide phosphate + (2R)-3-phosphoglycerate
Not balanced or not checked.
EC numbers: 1.2.1.9 (glyceraldehyde-3-phosphate dehydrogenase (NADP(+)))

The same reaction in each source database:
- SABIO-RK 13944: D-Glyceraldehyde 3-phosphate + H2O + Nicotinamide 1,N6-ethenoadenine dinucleotide phosphate = Glycerate 3-phosphate + H+ + Reduced nicotinamide 1,N6-ethenoadenine dinucleotide phosphate
